SynGO synapse annotation of Rps6
Organism: Rattus norvegicus
Type: Gene Ontology causal activity model
Rationale: Fig.7: "Ribosomes are present in CB1-expressing interneuron axons and terminals" - "In a complementary set of experiments, we immunolabeled ribosomal protein S6 (rpS6), which is an integral component of the eukaryotic 40S ribosomal subunit and an effector of mTOR signaling. rpS6 molecules were also readily visualized with STORM imaging inside CB1-expressing axon terminals (Figure 7C, Figure S5C). The densities of 5.8S rRNA (Figure 7D) and rpS6 protein (Figure 7E) puncta were significantly higher (by ~90%) in axon terminals compared to the corresponding background signal measured from CA1 pyramidal cell nuclei. " - "Taken together, these findings provide molecular and anatomical evidence for the presence of presynaptic ribosomes inside CB1-expressing interneuron terminals.". Experimental description: - "co-immunostained mouse and rat hippocampal slices using antibodies specific for CB1 and ribosomes. "
Gene products: Rps6

Annotated activities:
1. activity of Rps6 [PMID 27764673]
   occurs in: ribosome (part of presynapse (part of GABA-ergic synapse (part of hippocampal formation))) [PMID 27764673]

2. activity of Rps6 [PMID 27764673]
   occurs in: ribosome (part of presynapse) [PMID 27764673]